Relations of Homo sapiens N-acyl-D-glucosamine in HumanCyc, through Pathway Commons
These relations were computed from reaction records, so a cited paper may support only one of the underlying steps.

N-acyl-D-glucosamine is used to produce N-acyl-D-mannosamine.